Reaction: Gibberellin A12 <-> Gibberellin A53 (SABIO-RK)
Pathways: Biosynthesis of secondary metabolites; Diterpenoid biosynthesis; Metabolic pathways
KEGG Reaction: R06329